Subunit: PLEKHA7
Organism: Homo sapiens

Complexes listed under this subunit:
PLEKHA7 x2 [PDB; PDB:7kjz, PDB:7kk7, PDB:7kjo]
PLEKHA7-PDZD11 complex: PDZD11, PLEKHA7 [CORUM; PMID 27044745]